Drug: Besigomsin (JAN/INN)
KEGG drug D01752

Properties:
* Formula: C23H28O7
* Exact mass: 416.1835
* Mol weight: 416.46

Efficacy:
* Hepatoprotectant

Cross-references:
* CAS: 58546-54-6
* PubChem: 7848815
* ChEBI: 31272
* LigandBox: D01752
* J-GLOBAL: J264.569F
